TMEM16A regulates cancer cell proliferation
The Prognostic Value and Mechanisms of TMEM16A in Human Cancer. Wenjian Chen, et al. Front Mol Biosci. 2021;8:542156. PMC7930745, F3

TMEM16A regulates cancer cell proliferation. 3.1 TMEM16A interacts with EGFR on the cell membrane, stimulates the Ras-Raf-MEK signaling pathway and acts on receptors in the nucleus such as STST3, AP-1; 3.2 TMEM16A activates the CAMK signaling pathway, which in turn activates the Akt signaling pathway. Both pathways promote the expression of CCND1 and ultimately the proliferation of cancer cells.

Text mining of the figure suggests these Homo sapiens genes: RHOA, SMAD2, SMAD3, SMAD4, CDH2, CDH1
